Glycan: (Glc2Ac3Ac4Ac6Ac)1 (Glc2Ac3Ac5Ac6Ac)1 (Glc2Ac3Ac6Ac)1
KEGG glycan G09348

[Properties]
- Mass: 966.9
- Composition: (Glc2Ac3Ac4Ac6Ac)1 (Glc2Ac3Ac5Ac6Ac)1 (Glc2Ac3Ac6Ac)1
